Pathway: protoheme biosynthesis
Organism: Mannheimia succiniciproducens (strain KCTC 0769BP / MBEL55E)

Class: Porphyrin-containing compound metabolism

Sub-pathway: protoheme from protoporphyrin-IX
Step 1 of 1: Ferrochelatase, gene hemH (MS1346), UniProt Q65SV7, EC 4.98.1.1
  heme b + 2 H(+) = protoporphyrin IX + Fe(2+) [RHEA:22584]
  Location: Cytoplasm
  Function: Catalyzes the ferrous insertion into protoporphyrin IX.
  Evidence for the pathway: by sequence model
